Malondialdehyde
Bos taurus, Comparative Toxicogenomics Database, MeSH D008315

Malondialdehyde affects the metabolism of protein:
- ALB (PMID 11487471)
- PAEP (PMID 17226935)

Interactions in context:
- ALB protein promotes the reaction [Copper Sulfate results in increased abundance of Malondialdehyde] (PMID 16327069)
- ALB protein promotes the reaction [Mercuric Chloride results in increased abundance of Malondialdehyde] (PMID 16327069)
- ALB protein results in increased abundance of Malondialdehyde (PMID 16327069)
- Dexamethasone inhibits the reaction [[Freund's Adjuvant co-treated with COL2A1 protein] affects the abundance of Malondialdehyde] (PMID 17299831)
- [Freund's Adjuvant co-treated with COL2A1 protein] affects the abundance of Malondialdehyde (PMID 17299831)

Effects on cell and tissue processes:
- [Fatty Acids, Nonesterified affects cellular response to oxidative stress] which results in increased abundance of Malondialdehyde, in Hepatocytes, Cells, Cultured (PMID 37709032)
- nuciferine inhibits the reaction [[Fatty Acids, Nonesterified affects cellular response to oxidative stress] which results in increased abundance of Malondialdehyde], in Hepatocytes, Cells, Cultured (PMID 37709032)
- TFEB affects the reaction [nuciferine inhibits the reaction [[Fatty Acids, Nonesterified affects cellular response to oxidative stress] which results in increased abundance of Malondialdehyde]], in Hepatocytes, Cells, Cultured (PMID 37709032)
- astaxanthine inhibits the reaction [[lipopolysaccharide, E coli O55-B5 affects lipid catabolic process] which results in increased abundance of Malondialdehyde], in Mammary Glands, Animal, Epithelial Cells, Cells, Cultured (PMID 32770857)
- [lipopolysaccharide, E coli O55-B5 affects lipid catabolic process] which results in increased abundance of Malondialdehyde, in Mammary Glands, Animal, Epithelial Cells, Cells, Cultured (PMID 32770857)
- [[CYP1A1 protein affects the susceptibility to Aflatoxin B1] which affects lipid oxidation] which affects the abundance of Malondialdehyde, in Fetus, Hepatocytes, Cell Line, Transformed (PMID 38834875)
